CORVET tethering complex
Organism: Saccharomyces cerevisiae S288C
Complex Portal accession: CPX-1626
Also called: Class C core vacuole/endosome tethering complex.

Multisubunit tethering complex involved in early endosomal fusions by cross-linking two membranes, and facilitating the formation of a SNARE complex during fusion. Cooperates with Rab GTPases to capture vesicles and trap them prior to the action of SNAREs. Catalyses either vacuole fission into sub-compartments or vacuole-endosome fusion, or both, by interacting with the Rab GTPase VPS21 (P36017) to promote tethering and fusion of RAB5/VPS21-positive membranes.

Properties: Molecular weight 700kDa

Gene Ontology: early endosome membrane (GO:0031901); CORVET complex (GO:0033263); regulation of vacuole fusion, non-autophagic (GO:0032889); vesicle tethering (GO:0099022)

Components:
PEP5 (E3 ubiquitin-protein ligase PEP5, UniProt P12868)
VPS33 (Vacuolar protein sorting-associated protein 33, UniProt P20795)
VPS3 (Vacuolar protein sorting-associated protein 3, UniProt P23643)
PEP3 (Vacuolar membrane protein PEP3, UniProt P27801)
VPS8 (Vacuolar protein sorting-associated protein 8, UniProt P39702)
VPS16 (Vacuolar protein sorting-associated protein 16, UniProt Q03308)

Evidence: biological system reconstruction evidence based on inference from background scientific knowledge used in manual assertion (ECO:0005547)
References: PMID 19272020